Organism: Cupriavidus necator (strain ATCC 17699 / DSM 428 / KCTC 22496 / NCIMB 10442 / H16 / Stanier 337) (Ralstonia eutropha)

Sub-pathway: CoA from (R)-pantothenate
Step 4 of 5: Phosphopantetheine adenylyltransferase, gene coaD (H16_A0367), UniProt Q0KEQ3, EC 2.7.7.3
  (R)-4'-phosphopantetheine + ATP + H(+) = 3'-dephospho-CoA + diphosphate [RHEA:19801]
  Cofactors: Mg(2+)
  Location: Cytoplasm
  Function: Reversibly transfers an adenylyl group from ATP to 4'-phosphopantetheine, yielding dephospho-CoA (dPCoA) and pyrophosphate.
  Evidence for the pathway: by sequence model

Pathway: coenzyme A biosynthesis (cofactor biosynthesis) in Cupriavidus necator (strain ATCC 17699 / DSM 428 / KCTC 22496 / NCIMB 10442 / H16 / Stanier 337) (Ralstonia eutropha).
